MNXR177439: RXN-9182.c

Reaction: Heliocide B2 (MNXM18314) = beta-myrcene (MNXM2022) + hemigossypolone-6-methyl ether (MNXM6286)
Not balanced or not checked.
Compounds:
- Heliocide B2 (MNXM18314; chebi:176063), C26H32O5, charge 0, SMILES COC1=C(C(C)C)C2=C(C(=O)C3CC(CCC=C(C)C)=CCC3(C)C2=O)C(C=O)=C1O
- beta-myrcene (MNXM2022; chebi:17221), C10H16, charge 0, SMILES C=CC(=C)CCC=C(C)C
- hemigossypolone-6-methyl ether (MNXM6286; metacycM:CPD-9750), C16H17O5, charge -1, SMILES COC1=C([O-])C(C=O)=C2C(=O)CC(C)C(=O)C2=C1C(C)C

The same reaction in each source database:
- ModelSEED rxn25426 (RXN-9182.c): Myrcene + hemigossypolone-6-methyl ether = 2 H+ + HB2
